Complex: IL34-CSF1R complex
Organism: Homo sapiens
Complex Portal accession: CPX-10333
Also called: C16orf77-FMS complex
Assembly: Heterotetramer

Cytokine-receptor complex. IL34 mediates its effects primarily through CSF1R (this complex), with alternative receptors proposed, PTPRZ1 (P23471) and SDC1 (P18827). IL34 binding to CSF1R results in receptor phosphorylation and homodimerization leading to the activation of several pathways including MAP and SRC kinases, the JAK/STAT, RAS and AMPK1 pathways, thus supporting cell growth, survival of monocytes and their differentiation into macrophages. IL34 is expressed in a wide variety of tissues but the highest levels are expressed by neurons and keratinocytes. Predominantly associated with the disease progression of autoimmune diseases such as rheumatoid arthritis and systemic lupus erythematosus as well as, breast and lung cancer, IL34's role in disease progression is disease-dependent with beneficial protective roles in some cancers and Alzheimers disease.

Properties: Non-covalently bound IL34 dimers linked in a head-to-head arrangement bind to CSF1R's n-terminal immunoglobulin-domains, D1-D3 and D4-D5 through polar interactions. IL34 and CSF1 (P09603) have similar active regions and bind to the same regions of CSF1R but do not share sequence homology. IL34 and CSF1 are thought to have some functional redundancy but with no compensatory effect observed in the absence of either.

Gene Ontology: receptor complex (GO:0043235); macrophage colony-stimulating factor signaling pathway (GO:0038145); monocyte differentiation (GO:0030224); growth factor binding (GO:0019838); macrophage colony-stimulating factor receptor activity (GO:0005011)

Components:
- CSF1R (Macrophage colony-stimulating factor 1 receptor, UniProt P07333), 2 copies
- IL34 (Interleukin-34, UniProt Q6ZMJ4), 2 copies

EC: 2.7.10.1
Rhea reactions: RHEA:10596
PDB structures: 4DKD
Evidence: physical interaction evidence used in manual assertion (ECO:0000353); intact:EBI-15979034
References: PMID 31940023, PMID 22483114, PMID 30066957